Organism: Homo sapiens
Location: Cytoplasmic vesicle; Multi-pass membrane protein; secretory vesicle; synaptic vesicle membrane
General function: Involved in transmembrane transport
Specific function: Plays a role in the control of regulated secretion in neural and endocrine cells, enhancing selectively low-frequency neurotransmission. Positively regulates vesicle fusion by maintaining the readily releasable pool of secretory vesicles
Domains: MFS_1 (PF07690), Sugar_tr (PF00083)

## Associated metabolites
Calcium; Levetiracetam (PMID 15210974, 15367040, 16434140, 16556440, 17431542, 18072813, 17461889)

## Gene Ontology
Component: integral to membrane; intrinsic to membrane; membrane part; cell part; membrane
Function: transporter activity
Process: establishment of localization; transport; transmembrane transport

## References
PMID 15489334, PMID 16710414, PMID 19690332, PMID 17974005, PMID 16303743, PMID 9872452, PMID 15822905, PMID 15210974

Protein: Synaptic vesicle glycoprotein 2A (gene SV2A, UniProt Q7L0J3, HMDBP08020, locus 1q21.2)